# MRGPRX2
Type: protein
Organism: Homo sapiens
Identifier: Q96LB1
Protein name: Mas-related G protein-coupled receptor member X2

Targets:
- MRGPRX2 up-regulates the activity of GNA14 by binding. PMID 31160049
- MRGPRX2 up-regulates the activity of GNAI1 by binding. PMID 31160049
- MRGPRX2 up-regulates the activity of GNAI3 by binding. PMID 31160049
- MRGPRX2 up-regulates the activity of GNAL by binding. PMID 31160049
- MRGPRX2 up-regulates the activity of GNAO1 by binding. PMID 31160049
- MRGPRX2 up-regulates the activity of GNAQ by binding. PMID 31160049
- MRGPRX2 up-regulates the activity of GNAS by binding. PMID 31160049
- MRGPRX2 up-regulates the activity of GNAZ by binding. PMID 31160049